Organism: Drosophila melanogaster

Ligands in cell-cell communication lists:
1. DIP-epsilon: listed by FlyPhoneDB2; other; high rank; annotation
2. DIP-zeta: listed by FlyPhoneDB2; other; high rank; annotation

Receptor: dpr13